Organism: Homo sapiens
Source: PhosphoSitePlus regulatory sites

Modified sites with a known effect (4):
- S341 phosphorylation: KVSKDDRsDIESSSD | function: enzymatic activity, induced | PMID 26887952
- S345 phosphorylation: DDRSDIEsSSDEEDS | function: enzymatic activity, induced | PMID 26887952
- S346 phosphorylation: DRSDIESsSDEEDSE | function: enzymatic activity, induced | PMID 26887952
- S347 phosphorylation: RSDIESSsDEEDSEP | function: enzymatic activity, induced | PMID 26887952

Protein: CERS6 (ceramide synthase 6)
Protein type: DNA-binding; Membrane protein, integral; Membrane protein, multi-pass
UniProt: Q6ZMG9
